glycolaldehyde dehydrogenase
Rhea reaction RHEA:20001

Enzyme classification: EC 1.2.1.21, glycolaldehyde dehydrogenase
Equation: glycolaldehyde + NAD(+) + H2O = glycolate + NADH + 2 H(+)
Left side:
- glycolaldehyde: CHEBI:17071; formula C2H4O2, charge 0; SMILES O=CCO
- NAD(+) [NAD(1−)]: CHEBI:57540; formula C21H26N7O14P2, charge -1; SMILES NC(=O)c1ccc[n+]([C@@H]2O[C@H](COP(=O)([O-])OP(=O)([O-])OC[C@H]3O[C@@H](n4cnc5c(N)ncnc54)[C@H](O)[C@@H]3O)[C@@H](O)[C@H]2O)c1
- H2O [water]: CHEBI:15377; formula H2O, charge 0; SMILES O
Right side:
- glycolate: CHEBI:29805; formula C2H3O3, charge -1; SMILES O=C([O-])CO
- NADH [NADH(2−)]: CHEBI:57945; formula C21H27N7O14P2, charge -2; SMILES NC(=O)C1=CN([C@@H]2O[C@H](COP(=O)([O-])OP(=O)([O-])OC[C@H]3O[C@@H](n4cnc5c(N)ncnc54)[C@H](O)[C@@H]3O)[C@@H](O)[C@H]2O)C=CC1
- 2 x H(+) [hydron]: CHEBI:15378; formula H, charge 1; SMILES [H+]
Reaction SMILES (left to right): [H]C(=O)CO.NC(=O)C1=CC=C[N+]([C@@H]2O[C@H](COP(=O)([O-])OP(=O)([O-])OC[C@H]3O[C@@H](N4C=NC5=C4N=CN=C5N)[C@H](O)[C@@H]3O)[C@@H](O)[C@H]2O)=C1.[H]O[H]>>O=C([O-])CO.NC(=O)C1=CN([C@@H]2O[C@H](COP(=O)([O-])OP(=O)([O-])OC[C@H]3O[C@@H](N4C=NC5=C4N=CN=C5N)[C@H](O)[C@@H]3O)[C@@H](O)[C@H]2O)C=CC1.[H+].[H+]
Status: approved, chemically balanced.
Gene Ontology function: GO:0050569 glycolaldehyde dehydrogenase (NAD+) activity
Cross-references: EcoCyc GLYCOLALD-DEHYDROG-RXN; MetaCyc GLYCOLALD-DEHYDROG-RXN; KEGG R01333
Specific form of: an aldehyde + NAD(+) + H2O = a carboxylate + NADH + 2 H(+) (RHEA:16185)

Enzymes curated in Swiss-Prot (1 proteins, 1 organisms):
- Escherichia coli (strain K12): aldA, Lactaldehyde dehydrogenase (P25553; physiological direction left-to-right; experimental; PMID:16731973, PMID:31850327, PMID:3275622, PMID:3308886, PMID:6345530)

Literature: PMID:6345530, PMID:31850327
